RHEA:64508: 4 malonyl-CoA + acetyl-CoA + AH2 + S-adenosyl-L-methionine + 3 H(+) = 2,4-dihydroxy-3-methyl-6-(2-oxopropyl)benzaldehyde + A + S-adenosyl-L-homocysteine + 4 CO2 + 5 CoA + H2O

Left side:
- 4 x malonyl-CoA [malonyl-CoA(5−)]: CHEBI:57384; formula C24H33N7O19P3S, charge -5; SMILES CC(C)(COP(=O)([O-])OP(=O)([O-])OC[C@H]1O[C@@H](n2cnc3c(N)ncnc32)[C@H](O)[C@@H]1OP(=O)([O-])[O-])[C@@H](O)C(=O)NCCC(=O)NCCSC(=O)CC(=O)[O-]
- acetyl-CoA [acetyl-CoA(4−)]: CHEBI:57288; formula C23H34N7O17P3S, charge -4; SMILES CC(=O)SCCNC(=O)CCNC(=O)[C@H](O)C(C)(C)COP(=O)([O-])OP(=O)([O-])OC[C@H]1O[C@@H](n2cnc3c(N)ncnc32)[C@H](O)[C@@H]1OP(=O)([O-])[O-]
- AH2 [hydrogen donor]: CHEBI:17499; formula H2R, charge 0; SMILES [H]*[H]
- S-adenosyl-L-methionine [S-adenosyl-L-methionine zwitterion]: CHEBI:59789; formula C15H23N6O5S, charge 1; SMILES C[S+](CC[C@H]([NH3+])C(=O)[O-])C[C@H]1O[C@@H](n2cnc3c(N)ncnc32)[C@H](O)[C@@H]1O
- 3 x H(+) [hydron]: CHEBI:15378; formula H, charge 1; SMILES [H+]
Right side:
- 2,4-dihydroxy-3-methyl-6-(2-oxopropyl)benzaldehyde: CHEBI:155860; formula C11H12O4, charge 0; SMILES CC(=O)Cc1cc(O)c(C)c(O)c1C=O
- A [hydrogen acceptor]: CHEBI:13193; formula R, charge 0; SMILES *
- S-adenosyl-L-homocysteine [S-adenosyl-L-homocysteine zwitterion]: CHEBI:57856; formula C14H20N6O5S, charge 0; SMILES Nc1ncnc2c1ncn2[C@@H]1O[C@H](CSCC[C@H]([NH3+])C(=O)[O-])[C@@H](O)[C@H]1O
- H2O [water]: CHEBI:15377; formula H2O, charge 0; SMILES O
- 4 x CO2 [carbon dioxide]: CHEBI:16526; formula CO2, charge 0; SMILES O=C=O
- 5 x CoA [coenzyme A(4−)]: CHEBI:57287; formula C21H32N7O16P3S, charge -4; SMILES CC(C)(COP(=O)([O-])OP(=O)([O-])OC[C@H]1O[C@@H](n2cnc3c(N)ncnc32)[C@H](O)[C@@H]1OP(=O)([O-])[O-])[C@@H](O)C(=O)NCCC(=O)NCCS
Reaction SMILES (left to right): CC(C)(COP(=O)([O-])OP(=O)([O-])OC[C@H]1O[C@@H](N2C=NC3=C2N=CN=C3N)[C@H](O)[C@@H]1OP(=O)([O-])[O-])[C@@H](O)C(=O)NCCC(=O)NCCSC(=O)CC(=O)[O-].CC(C)(COP(=O)([O-])OP(=O)([O-])OC[C@H]1O[C@@H](N2C=NC3=C2N=CN=C3N)[C@H](O)[C@@H]1OP(=O)([O-])[O-])[C@@H](O)C(=O)NCCC(=O)NCCSC(=O)CC(=O)[O-].CC(C)(COP(=O)([O-])OP(=O)([O-])OC[C@H]1O[C@@H](N2C=NC3=C2N=CN=C3N)[C@H](O)[C@@H]1OP(=O)([O-])[O-])[C@@H](O)C(=O)NCCC(=O)NCCSC(=O)CC(=O)[O-].CC(C)(COP(=O)([O-])OP(=O)([O-])OC[C@H]1O[C@@H](N2C=NC3=C2N=CN=C3N)[C@H](O)[C@@H]1OP(=O)([O-])[O-])[C@@H](O)C(=O)NCCC(=O)NCCSC(=O)CC(=O)[O-].CC(=O)SCCNC(=O)CCNC(=O)[C@H](O)C(C)(C)COP(=O)([O-])OP(=O)([O-])OC[C@H]1O[C@@H](N2C=NC3=C2N=CN=C3N)[C@H](O)[C@@H]1OP(=O)([O-])[O-].[H]*[H].C[S+](CC[C@H]([NH3+])C(=O)[O-])C[C@H]1O[C@@H](N2C=NC3=C2N=CN=C3N)[C@H](O)[C@@H]1O.[H+].[H+].[H+]>>CC(=O)CC1=CC(O)=C(C)C(O)=C1C=O.*.NC1=NC=NC2=C1N=CN2[C@@H]1O[C@H](CSCC[C@H]([NH3+])C(=O)[O-])[C@@H](O)[C@H]1O.O=C=O.O=C=O.O=C=O.O=C=O.CC(C)(COP(=O)([O-])OP(=O)([O-])OC[C@H]1O[C@@H](N2C=NC3=C2N=CN=C3N)[C@H](O)[C@@H]1OP(=O)([O-])[O-])[C@@H](O)C(=O)NCCC(=O)NCCS.CC(C)(COP(=O)([O-])OP(=O)([O-])OC[C@H]1O[C@@H](N2C=NC3=C2N=CN=C3N)[C@H](O)[C@@H]1OP(=O)([O-])[O-])[C@@H](O)C(=O)NCCC(=O)NCCS.CC(C)(COP(=O)([O-])OP(=O)([O-])OC[C@H]1O[C@@H](N2C=NC3=C2N=CN=C3N)[C@H](O)[C@@H]1OP(=O)([O-])[O-])[C@@H](O)C(=O)NCCC(=O)NCCS.CC(C)(COP(=O)([O-])OP(=O)([O-])OC[C@H]1O[C@@H](N2C=NC3=C2N=CN=C3N)[C@H](O)[C@@H]1OP(=O)([O-])[O-])[C@@H](O)C(=O)NCCC(=O)NCCS.CC(C)(COP(=O)([O-])OP(=O)([O-])OC[C@H]1O[C@@H](N2C=NC3=C2N=CN=C3N)[C@H](O)[C@@H]1OP(=O)([O-])[O-])[C@@H](O)C(=O)NCCC(=O)NCCS.[H]O[H]
Status: approved, chemically balanced.

Enzymes curated in Swiss-Prot (1 proteins, 1 organisms):
- Aspergillus nidulans (strain FGSC A4 / ATCC 38163 / CBS 112.46 / NRRL 194 / M139) (Emericella nidulans): dbaI, Non-reducing polyketide synthase dbaI (Q5AUX7; physiological direction left-to-right; experimental; PMID:22510154)

Literature: PMID:22510154
